octan-1-ol + O2 = octanal + H2O2
Rhea reaction RHEA:69492

Left side:
- octan-1-ol: CHEBI:16188; formula C8H18O, charge 0; SMILES CCCCCCCCO
- O2 [dioxygen]: CHEBI:15379; formula O2, charge 0; SMILES O=O
Right side:
- octanal: CHEBI:17935; formula C8H16O, charge 0; SMILES CCCCCCCC=O
- H2O2 [hydrogen peroxide]: CHEBI:16240; formula H2O2, charge 0; SMILES OO
Reaction SMILES (left to right): CCCCCCCCO.O=O>>[H]C(=O)CCCCCCC.[H]OO[H]
Status: approved, chemically balanced.
Gene Ontology function: GO:0047639 alcohol oxidase activity
Specific form of: a primary alcohol + O2 = an aldehyde + H2O2 (RHEA:19829)

Enzymes curated in Swiss-Prot (1 proteins, 1 organisms):
- Uncultured marine euryarchaeote: Long-chain alcohol oxidase (A0A075HNX4; experimental; PMID:34709726)

Literature: PMID:34709726
